A human signalling or metabolic network element (an asterisk marks a variant)

## Definition
BHRF1 -| BID

## Steps
1. BHRF1 inhibits BID.

## Perturbants
* K19463 (BHRF1)  BHRF1; EBV apoptosis regulator BHRF1

## Genes
* BID; BH3 interacting domain death agonist (GeneID 637)

Name of this network: EBV BHRF1 to crosstalk between extrinsic and intrinsic apoptotic pathways
KEGG network element N00477, Homo sapiens
Type: Pathogen

## Network maps
* Apoptosis (nt06524)
* Epstein-Barr virus (EBV) (nt06165)

## Pathways
* Epstein-Barr virus infection (hsa05169)

## Diseases
* Burkitt lymphoma (H00008)
* Hodgkin lymphoma (H00007)
* Nasopharyngeal cancer (H00054)

## References
* Kvansakul M et al. Structural basis for apoptosis inhibition by Epstein-Barr virus BHRF1. PLoS Pathog 6:e1001236 (2010) doi:10.1371/journal.ppat.1001236
* Fu Q et al. Epstein-Barr virus interactions with the Bcl-2 protein family and apoptosis in human tumor cells. J Zhejiang Univ Sci B 14:8-24 (2013) doi:10.1631/jzus.B1200189
